A KEGG ortholog group

Functional classification:
KEGG Orthology (KO) > Brite Hierarchies > Protein families: signaling and cellular processes > Secretion system
Secretion system > Type IV secretion system > Pertussis toxin exporter

This ortholog is type IV secretion system protein PtlG.
KEGG ortholog K12082
Symbol: ptlG

Cross-references:
COG: COG2948
TC: 3.A.7.3.1

References:
Verma A and Burns DL. Requirements for assembly of PtlH with the pertussis toxin transporter apparatus of Bordetella pertussis. Infect Immun 75:2297-306 (2007) doi:10.1128/IAI.00008-07
Burns DL et al. Analysis of subassemblies of pertussis toxin subunits in vivo and their interaction with the ptl transport apparatus. Infect Immun 72:5365-72 (2004) doi:10.1128/IAI.72.9.5365-5372.2004
